Reaction: CTP:dolichol O-phosphotransferase
KEGG reaction R01018

## Equation
CTP + Dolichol <=> CDP + Dolichyl phosphate

## Compounds
- CTP (C00063, C9H16N3O14P3)
- Dolichyl phosphate (C00110, C20H37O4P(C5H8)n)
- CDP (C00112, C9H15N3O11P2)
- Dolichol (C00381, C20H36O(C5H8)n)

## Substrate-product pairs
- CTP / CDP (RC00002)
- Dolichyl phosphate / Dolichol (RC00017)

## Pathways
- N-Glycan biosynthesis (map00510)
- Metabolic pathways (map01100)

## Enzymes
- dolichol kinase (EC 2.7.1.108)

## Orthologs
- dolichol kinase (DOLK, K00902): human DOLK; budding yeast SEC59; Arabidopsis AT3G45040

## Cross-references
- RHEA: 13136
